Bone remodeling cycle
In Vitro Bone Cell Models: Impact of Fluid Shear Stress on Bone Formation. Claudia Wittkowske, et al. Front Bioeng Biotechnol. 2016;4:87. PMC5108781, Figure 1

Bone remodeling cycle. Bone remodeling is initiated by microcracks or changes in mechanical loading and consists of four consecutive steps: activation, resorption, reversal, and formation. Activation of osteoclasts is controlled through the RANK/RANKL/OPG pathway. Following bone deposition, osteoblasts can differentiate to osteocytes (osteocytogenesis), turn to bone-lining cells, or enter apoptosis.

Automatic matches of the figure's words to Homo sapiens gene names (unchecked): TNFRSF11A, FOXD3, TNFSF11, TNFRSF11B
